BAP1
Organism: Homo sapiens

Complexes listed under this subunit:
1. PR-DUB complex: ASXL1, BAP1 [Compleat, ComplexPortal, hu.MAP3; PMID 20436459, 14755292]